Emerging Roles of the Innate Immune System Regulated by DNA Sensors in the Development of Vascular and Metabolic Diseases
Emerging Roles of the Innate Immune System Regulated by DNA Sensors in the Development of Vascular and Metabolic Diseases. Daiju Fukuda, et al. J Atheroscler Thromb. 2022 Mar 1;29(3):297-307. PMC8894111, F1

TLR9 recognizes DNA fragments that contain unmethylated CpG DNA in endosomes and promotes inflammatory responses. Following ligation with the DNA fragments, it produces type I IFN and inflammatory cytokines through IRF7 pathway and NF–κB pathway, respectively.
